MK-2206 Causes Growth Suppression and Reduces Neuroendocrine Tumor Marker Production in Medullary Thyroid Cancer through Akt Inhibition
MK-2206 Causes Growth Suppression and Reduces Neuroendocrine Tumor Marker Production in Medullary Thyroid Cancer through Akt Inhibition. Jocelyn F. Burke, et al. Ann Surg Oncol. ;20(12):3862-3868. PMC3955957, Figure 5

The phosphoinositide-3-kinase (PI3K)/Akt pathway is highly active in many tumor cells, including medullary thyroid cancer. The pathway is activated by one of many receptor tyrosine kinases (RTK). Akt is activated downstream of PI3K, and then can activate or inhibit multiple targets that lead to cell proliferation and inhibition of cell cycle arrest and apoptosis. Activation of RET (Rearranged during Transfection) can also activated PI3K. Certain compounds, including LY294002, Sorafenib, Sunitinib, Vandetanib, and MK-2206 (in black circles) effectively inhibit proteins in these pathways, and thus combinations of compounds that target different components could be tested. PTEN, Phosphate and Tensin Homolog; PIP2, phosphatidylinositol-3,4-diphosphate; PIP3, phosphatidylinositol-3,4,5-triphosphate.
